6-phosphogluconolactonase (gene PGLS, UniProt Q2TBQ8, BMDBP01229)

Organism: Bos taurus
Type: enzyme
EC: 3.1.1.31
General function: Carbohydrate transport and metabolism
Specific function: Hydrolysis of 6-phosphogluconolactone to 6-phosphogluconate.

Reactions:
Gluconolactone + Water => 6-Phosphogluconic acid
6-Phosphonoglucono-D-lactone + Water => 6-Phosphogluconic acid + Hydrogen

Pathways:
Carbohydrate degradation; D-ribulose 5-phosphate from D-glucose 6-phosphate (oxidative stage): step 2/3; Pentose Phosphate Pathway (SMP0087246); Warburg Effect (SMP0087270)

Associated metabolites:
6-Phosphonoglucono-D-lactone